Activation of Metap1 activity by zinc chaperone Zng1 (Mouse)
GO-CAM causal activity model. Organism: Mus musculus.
Gene products: Metap1, Zng1

Activities in causal order:
1. GTPase activity, enabled by Zng1 [PMID 35584702]
   part of: protein maturation [PMID 35584702]
   directly positively regulates (+) step 2 (Zng1 zinc chaperone activity) [PMID 35584702]
2. zinc chaperone activity, enabled by Zng1 [PMID 35584702]
   input: Metap1 [PMID 35584702]
   part of: protein maturation [PMID 35584702]
   directly positively regulates (+) step 3 (Metap1 aminopeptidase activity) [PMID 35584702]
3. aminopeptidase activity, enabled by Metap1 [PMID 35584702]
   part of: protein maturation [PMID 35584702]